BIII 890 CL
Homo sapiens, Comparative Toxicogenomics Database, MeSH C408069

Interactions in context:
- BIII 890 CL inhibits the reaction [decamethrin results in increased activity of SCN10A protein] (PMID 16325806)
